Lesiczka2024 - Genome-scale metabolic model of Rickettsia helvetica (BioModels MODEL2404170002): Exchange and demand reactions
Organism: Rickettsia helvetica
142 reactions.

Boundary reactions, cytosol, leaves the system: 2-Octaprenyl-6-hydroxyphenol; Heme O C49H56FeN4O5; Molybdate.

Boundary reactions, extracellular space, both ways: 2 methyl butanoic acid; 2-Oxobutanoate; 3-Methylbutanoic acid; 4-Hydroxybenzoate; Trans 4 Hydroxy L proline; 5-Aminopentanoate; 5'-deoxyribose; 5-Methylcytosine; L-alanine-D-glutamate-meso-2,6-diaminoheptanedioate; L-alanine-L-glutamate; Acetate; Acetoacetate; Acetaldehyde; R Acetoin; Adenosine; 2-Oxoglutarate; L-Alanine; L alaninylhistidine; L alaninylleucine; L alaninylthreonine; L alaninyltryptophan; L-Arginine; L-Asparagine; L-Aspartate; Biotin; Butyrate (n-C4:0); Benzoate; Calcium; Cys Gly; Chorismate; Chloride; CMP; CO2; Carbon monoxide; Coenzyme A; Co2+; L-Carnitine; Copper; L-Cysteine; 2,3-dihydroxybenzoate; Diacetyl; 1-deoxy-D-xylulose; Enterochelin; Ethanolamine; Ethanol; Formaldehyde; Fe2+; Iron (Fe3+); Fe(III)dicitrate; Ferrypyoverdine P putida KT2440 specific; Fe-enterobactin; Folate; Formate; L-fuculose; Fumarate; Glycerophosphoglycerol; D-Glucosamine; Glycolaldehyde; L-Glutamine; L-Glutamate; Glutarate; Glycine; Glycine betaine; Glycerol 3-phosphate; Glycerol; L glycinylglutamine; L glycinylglutamate; L Glycinylmethionine; Glycylphenylalanine; L glycinylserine; GMP; Guanine; Hydrogen; H2O; Hydrogen sulfide; H+; L-Histidine; L histidinylglycine; L histidinylhistidine; L-Homoserine; Hypoxanthine; Indole 3 acetaldehyde; L-Isoleucine; Indole 3 acetate; Indole; Myo-Inositol; Potassium; L-Leucine; Leucylleucine; L-Lysine; M-Xylene; D-Malate; L-Malate; Methanol; L-Methionine; Magnesium; Manganese; Molybdate; Ammonium; NMN; Nitrite; Nitrate; O2; Oxaloacetate; Octadecenoate (n-C18:1); Orotate; Oxalate; P-methyltoluene; L-Phenylalanine; Phosphate; Propionate (n-C3:0); Propanoyl phosphate; Diphosphate; L-Proline; L-Prolinylglycine; Putrescine; Pyridoxine; Pyoverdine P putida specific; Pyruvate; Quinate; Riboflavin C17H20N4O6; Sulfur; Salmochelin-S4; Salmochelin-S4-Fe-III; L-Serine; Shikimate; Sulfate; Spermidine; Succinate; Thiamin; L-Threonine; Thymine; Toluene; L-Tryptophan; Thiosulfate; L-Tyrosine; Uracil; L-Valine; Zinc.